Pyridoxal 5'-phosphate salvage in Prochlorococcus marinus (strain MIT 9303)

Class: Cofactor metabolism

Sub-pathway: pyridoxal 5'-phosphate from pyridoxamine 5'-phosphate
Step 1 of 1: Pyridoxine/pyridoxamine 5'-phosphate oxidase, gene pdxH (P9303_29241), UniProt A2CDU4, EC 1.4.3.5
  pyridoxamine 5'-phosphate + O2 + H2O = pyridoxal 5'-phosphate + H2O2 + NH4(+) [RHEA:15817]
  pyridoxine 5'-phosphate + O2 = pyridoxal 5'-phosphate + H2O2 [RHEA:15149]
  Cofactors: FMN
  Function: Catalyzes the oxidation of either pyridoxine 5'-phosphate (PNP) or pyridoxamine 5'-phosphate (PMP) into pyridoxal 5'-phosphate (PLP).
  Evidence for the pathway: by sequence model

Sub-pathway: pyridoxal 5'-phosphate from pyridoxine 5'-phosphate
Step 1 of 1: Pyridoxine/pyridoxamine 5'-phosphate oxidase, gene pdxH (P9303_29241), UniProt A2CDU4, EC 1.4.3.5
  pyridoxamine 5'-phosphate + O2 + H2O = pyridoxal 5'-phosphate + H2O2 + NH4(+) [RHEA:15817]
  pyridoxine 5'-phosphate + O2 = pyridoxal 5'-phosphate + H2O2 [RHEA:15149]
  Cofactors: FMN
  Evidence for the pathway: by sequence model
